EC 2.5.1.34: 4-dimethylallyltryptophan synthase (BRENDA) (part 3 of 3)
Reaction: dimethylallyl diphosphate + L-tryptophan = diphosphate + 4-(3-methylbut-2-enyl)-L-tryptophan

Protein in Claviceps sp.: SD58 [Lee 1976, Rilling 1985, Cress 1981]; studied in [Shibuya 1990]
Reaction and mechanism in Claviceps sp.: dimethylallyl diphosphate + L-tryptophan = diphosphate + 4-(3-methylbut-2-enyl)-L-tryptophan (sequential mechanism) [Lee 1976]; dimethylallyl diphosphate + L-tryptophan = diphosphate + 4-(3-methylbut-2-enyl)-L-tryptophan (stereochemistry, direct attack of dimethylallyl diphosphate on C-4 of the indole) [Shibuya 1990]; dimethylallyl diphosphate + L-tryptophan = diphosphate + 4-(3-methylbut-2-enyl)-L-tryptophan (random sequential mechanism) [Cress 1981]
Natural substrates and products in Claviceps sp.: dimethylallyl diphosphate + L-tryptophan -> diphosphate + L-4-(gamma,gamma-dimethylallyl)tryptophan (first pathway-specific enzyme of ergot alkaloid biosynthesis) [Lee 1976, Shibuya 1990, Rilling 1985]
Substrates and products in Claviceps sp.: dimethylallyl diphosphate + 5-methyltryptophan -> diphosphate + 4-(3-methylbut-2-enyl)-5-methyl-L-tryptophan (7.4% of the activity with L-tryptophan) [Lee 1976]; dimethylallyl diphosphate + 6-methyltryptophan -> diphosphate + 4-(3-methylbut-2-enyl)-6-methyl-L-tryptophan (9.8% of the activity with tryptophan) [Lee 1976]; dimethylallyl diphosphate + 7-methyltryptophan -> diphosphate + 4-(3-methylbut-2-enyl)-7-methyl-L-tryptophan (40.5% of the activity with tryptophan) [Lee 1976]; dimethylallyl diphosphate + bishomotryptophan -> diphosphate + bis[4-(3-methylbut-2-enyl)]-L-homotryptophan (2% of the activity with tryptophan) [Lee 1976]; dimethylallyl diphosphate + L-tryptophan -> diphosphate + L-4-(gamma,gamma-dimethylallyl)tryptophan [Lee 1976, Shibuya 1990, Rilling 1985, Cress 1981]
Metals and ions in Claviceps sp.: Ca2+ (partial activation) [Lee 1976]; Cu2+ (slight stimulation) [Lee 1976]; Fe2+ (activates) [Lee 1976]; Li+ (slight stimulation) [Lee 1976]; Mg2+ (activates) [Lee 1976]; Mg2+ (optimal concentration: 3-5 mM) [Lee 1976]; Na+ (slight stimulation) [Lee 1976]; enzyme contains a divalent cation which is most likely involved in catalysis [Rilling 1985, Cress 1981]; metal ion, free in solution not required for activity [Cress 1981]
Inhibitors (-) in Claviceps sp.: Ca2+ (no inhibition, even at 5 mM) [Lee 1976]; Co3+ [Lee 1976]; diphosphate (noncompetitive to dimethylallyl diphosphate) [Lee 1976]; Hg2+ [Lee 1976]; L-4-(gamma,gamma-dimethylallyl)tryptophan (product inhibition, competitive to dimethylallyl diphosphate, noncompetitive to L-tryptophan) [Lee 1976]; Mg2+ (inhibition above 5 mM) [Lee 1976]; Mn2+ [Lee 1976]; Zn2+ [Lee 1976]; 1,10-phenanthroline [Rilling 1985, Cress 1981]; 2,2'-bipyridyl [Rilling 1985, Cress 1981]; 8-hydroxyquinoline [Rilling 1985, Cress 1981]; 8-mercaptoquinoline [Rilling 1985, Cress 1981]; Acetylacetone [Rilling 1985, Cress 1981]; Ca2+ (30 mM inhibits) [Rilling 1985]; Chelating agents (in presence of excess of Ca2+) [Rilling 1985, Cress 1981]; dithiothreitol [Rilling 1985, Cress 1981]; EDTA [Rilling 1985, Cress 1981]; nitrilotriacetic acid [Rilling 1985, Cress 1981]
KM in Claviceps sp.: 0.067 mM for L-tryptophan (30°C) [Lee 1976]; 0.2 mM for dimethylallyl diphosphate (30°C) [Lee 1976]; 0.007 mM for dimethylallyl diphosphate (in presence of Ca2+) [Rilling 1985]; 0.009 mM for tryptophan (in presence of Ca2+) [Rilling 1985]
Specific activity in Claviceps sp.: 0.309 µmol/min/mg [Lee 1976]; 0.35 µmol/min/mg [Rilling 1985, Cress 1981]
Source tissue in Claviceps sp.: mycelium [Lee 1976, Rilling 1985]
Subunits in Claviceps sp.: monomer (1 * 70000, SDS-PAGE) [Lee 1976]; dimer (2 * 34000, SDS-PAGE) [Cress 1981]
Molecular weight in Claviceps sp.: 70000 Da (1 * 70000, SDS-PAGE) [Lee 1976]; 210000 Da (gel filtration) [Lee 1976]; 34000 Da (2 * 34000, SDS-PAGE) [Cress 1981]; 70000 Da (gel filtration) [Cress 1981]
pH optimum in Claviceps sp.: 7-7.5 [Lee 1976]
Thermal stability in Claviceps sp.: 50 °C (1 h, complete loss of activity) [Lee 1976]
Stability in Claviceps sp.: repeated thawing and freezing greatly accelerates denaturation [Lee 1976]
Storage in Claviceps sp.: -20°C, 10 mM Tris-HCl, pH 8.0, 20 mM CaCl2, 20 mM 2-mercaptoethanol, 10% glycerol, 2 mg/ml enzyme concentration, stable for 1 week [Lee 1976]; -20°C, 50% loss of activity after several weeks [Cress 1981]

Protein in Malbranchea aurantiaca: PT (B1A4C4) [Ding 2008]; studied in [Yu 2012]
Natural substrates and products in Malbranchea aurantiaca: dimethylallyl diphosphate + L-tryptophan -> diphosphate + 4-(3-methylbut-2-enyl)-L-tryptophan [Yu 2012]; MaPT catalyzes prenylation of L-tryptophan at C-4 of the indole ring and function as 4-DMATS [Yu 2012]
Substrates and products in Malbranchea aurantiaca: dimethylallyl diphosphate + 1-methyl-L-tryptophan -> diphosphate + 1-methyl-4-(3-methylbut-2-enyl)-L-tryptophan (product: 3.2% of the yield with L-tryptophan) [Ding 2008]; dimethylallyl diphosphate + 5-hydroxy-L-tryptophan -> diphosphate + 5-hydroxy-4-(3-methylbut-2-enyl)-L-tryptophan (product: 17.0% of the yield with L-tryptophan) [Ding 2008]; dimethylallyl diphosphate + 5-methyl-D-tryptophan -> diphosphate + 4-(3-methylbut-2-enyl)-5-methyl-D-tryptophan (product: 0.5% of the activity with L-tryptophan) [Ding 2008]; dimethylallyl diphosphate + 5-methyl-DL-tryptophan -> diphosphate + 5-methyl-4-(3-methylbut-2-enyl)-DL-tryptophan (product: 16.1% of the yield with L-tryptophan) [Ding 2008]; dimethylallyl diphosphate + 5-methyl-L-tryptophan -> diphosphate + 4-(3-methylbut-2-enyl)-5-methyl-L-tryptophan [Ding 2008]; dimethylallyl diphosphate + 6-methyl-DL-tryptophan -> diphosphate + 6-methyl-4-(3-methylbut-2-enyl)-DL-tryptophan (product: 27.0% of the yield with L-tryptophan) [Ding 2008]; dimethylallyl diphosphate + L-tryptophan -> diphosphate + 4-(3-methylbut-2-enyl)-L-tryptophan [Ding 2008]; dimethylallyl diphosphate + Nalpha-methyl-L-tryptophan -> diphosphate + Nalpha-methyl-L-4-(gamma,gamma-dimethylallyl)tryptophan (i.e. L-abrine; product: 24.9% of the yield with L-tryptophan) [Ding 2008]
Metals and ions in Malbranchea aurantiaca: Ca2+ (stimulation to 130% of initial activity) [Ding 2008]; Mg2+ (stimulation to 130% of initial activity) [Ding 2008]; activity does not depend on addition of divalent cation cofactor [Ding 2008]; Ca2+ (required) [Yu 2012]
Inhibitors (-) in Malbranchea aurantiaca: Co2+ (5 mM, 50-80% inhibition) [Ding 2008]; D-tryptophan (competitive with L-tryptophan) [Ding 2008]; EDTA (5 mM, inactivation. Regeneration of activity by dialysis with reaction buffer ontaining MgCl2) [Ding 2008]; Fe2+ (5 mM, 50-80% inhibition) [Ding 2008]; Mn2+ (5 mM, 50-80% inhibition) [Ding 2008]; Ni2+ (5 mM, 50-80% inhibition) [Ding 2008]; Zn2+ (5 mM, 50-80% inhibition) [Ding 2008]
Ki in Malbranchea aurantiaca: 0.0404 mM for D-tryptophan (pH 7.4, 30°C) [Ding 2008]
KM in Malbranchea aurantiaca: 0.04888 mM for L-tryptophan (pH 7.4, 30°C) [Ding 2008]; 0.106 mM for Nalpha-methyl-L-tryptophan (pH 7.4, 30°C) [Ding 2008]; 0.1078 mM for L-tryptophan (presence of D-tryptophan, pH 7.4, 30°C) [Ding 2008]; 0.3031 mM for 5-hydroxy-L-tryptophan (pH 7.4, 30°C) [Ding 2008]; kinetics analyis, overview [Yu 2012]
kcat in Malbranchea aurantiaca: 0.56 s-1 for 5-hydroxy-L-tryptophan (pH 7.4, 30°C) [Ding 2008]; 1.06 s-1 for Nalpha-methyl-L-tryptophan (pH 7.4, 30°C) [Ding 2008]; 1.34 s-1 for L-tryptophan (pH 7.4, 30°C) [Ding 2008]; 1.4 s-1 for L-tryptophan (presence of D-tryptophan, pH 7.4, 30°C) [Ding 2008]
Function in Malbranchea aurantiaca: evolution (the enzyme belongs to the DMATS superfamily. The members of the DMATS superfamily contain no DDxxD motifs, which are essential for binding of prenyl diphosphate via metal ions, for example, Mg2+ or Mn2+, in trans prenyltransferases) [Yu 2012]
Subunits in Malbranchea aurantiaca: monomer (1 * 52000, calculated, 1 * 51000, SDS-PAGE, His-tagged protein) [Ding 2008]
Molecular weight in Malbranchea aurantiaca: 51000 Da (1 * 52000, calculated, 1 * 51000, SDS-PAGE, His-tagged protein) [Ding 2008]; 52000 Da (1 * 52000, calculated, 1 * 51000, SDS-PAGE, His-tagged protein) [Ding 2008]; 61600 Da (gel filtration) [Ding 2008]
pH optimum in Malbranchea aurantiaca: 7.4 [Ding 2008]; 7.5 (assay at) [Yu 2012]
Temperature optimum in Malbranchea aurantiaca: 30 °C [Ding 2008]; 30-37 °C (assay at) [Yu 2012]
Cloning in Malbranchea aurantiaca: expression in Escherichia coli [Ding 2008]; expression of His-tagged 4-DMATS in Escherichia coli strains XL1 Blue or M15 or in Saccharomyces cerevisiae strain INVSc1 [Yu 2012]
Purification in Malbranchea aurantiaca: recombinant His-tagged 4-DMATS from Escherichia coli strain BL21 or Saccharomyces cerevisiae strain INVSc1 by nickel affinity chromatography [Yu 2012]
Application in Malbranchea aurantiaca: synthesis (prenyltransferases of the DMATS superfamily are successfully used for production of prenylated compounds including analogues of their natural substrates such as simple indoles, tryptophan-containing cyclic dipeptides, and tyrosine derivatives, overview) [Yu 2012]
Names used in Malbranchea aurantiaca: MaPT [Ding 2008, Yu 2012]; 4-DMATS [Yu 2012]

Protein in Penicillium roqueforti: studied in [Fernandez-Bodega 2017]
Natural substrates and products in Penicillium roqueforti: dimethylallyl diphosphate + L-tryptophan -> diphosphate + 4-(3-methylbut-2-enyl)-L-tryptophan [Fernandez-Bodega 2017]
Function in Penicillium roqueforti: metabolism (inactivation of this gene does not prevent the production of roquefortine C) [Fernandez-Bodega 2017]; metabolism (the enzyme is involved in biosynthesis of isofumigaclavine A) [Fernandez-Bodega 2017]
Names used in Penicillium roqueforti: DmaW2 [Fernandez-Bodega 2017]; IfgA [Fernandez-Bodega 2017]; Proq05g069320 [Fernandez-Bodega 2017]

Protein in Claviceps sp. SD58: SD58 [Lee 1976, Rilling 1985, Cress 1981]
Natural substrates and products in Claviceps sp. SD58: dimethylallyl diphosphate + L-tryptophan -> diphosphate + L-4-(gamma,gamma-dimethylallyl)tryptophan (first pathway-specific enzyme of ergot alkaloid biosynthesis) [Lee 1976, Rilling 1985]
Substrates and products in Claviceps sp. SD58: dimethylallyl diphosphate + 5-methyltryptophan -> diphosphate + 4-(3-methylbut-2-enyl)-5-methyl-L-tryptophan (7.4% of the activity with L-tryptophan) [Lee 1976]; dimethylallyl diphosphate + 6-methyltryptophan -> diphosphate + 4-(3-methylbut-2-enyl)-6-methyl-L-tryptophan (9.8% of the activity with tryptophan) [Lee 1976]; dimethylallyl diphosphate + 7-methyltryptophan -> diphosphate + 4-(3-methylbut-2-enyl)-7-methyl-L-tryptophan (40.5% of the activity with tryptophan) [Lee 1976]; dimethylallyl diphosphate + L-tryptophan -> diphosphate + L-4-(gamma,gamma-dimethylallyl)tryptophan [Lee 1976, Rilling 1985, Cress 1981]

Protein in Aspergillus fumigatus ATCC MYA-4609: dmaW (Q50EL0) (i.e. Aspergillus fumigatus) [Fan 2016, Mori 2020]
Natural substrates and products in Aspergillus fumigatus ATCC MYA-4609: dimethylallyl diphosphate + L-tryptophan -> diphosphate + 4-(3-methylbut-2-enyl)-L-tryptophan (the enzyme is involved in the biosynthesis of the ergot alkaloids fumigaclavines) [Fan 2016]
Substrates and products in Aspergillus fumigatus ATCC MYA-4609: dimethylallyl diphosphate + cyclo-L-Trp-Gly -> diphosphate + 4-(3-methylbut-2-enyl)-cyclo-L-Trp-Gly [Fan 2016]; dimethylallyl diphosphate + cyclo-L-Trp-L-Leu -> diphosphate + 4-(3-methylbut-2-enyl)-cyclo-L-Trp-L-Leu [Fan 2016]; dimethylallyl diphosphate + cyclo-L-Trp-L-Pro -> diphosphate + 4-(3-methylbut-2-enyl)-cyclo-L-Trp-L-Pro [Fan 2016]; dimethylallyl diphosphate + cyclo-L-Trp-L-Trp -> diphosphate + 4-(3-methylbut-2-enyl)-cyclo-L-Trp-L-Trp [Fan 2016]

Protein in Penicillium roqueforti ATCC 10110: studied in [Fernandez-Bodega 2017]
Natural substrates and products in Penicillium roqueforti ATCC 10110: dimethylallyl diphosphate + L-tryptophan -> diphosphate + 4-(3-methylbut-2-enyl)-L-tryptophan [Fernandez-Bodega 2017]

References:
[Lee 1976] Lee, S.L.; Floss, H.G.; Heinstein, P. Purification and properties of dimethylallylpyrophosphate:tryptophan dimethylallyl transferase, the first enzyme of ergot alkaloid biosynthesis in Claviceps. sp. SD 58 (1976), Arch. Biochem. Biophys., 177, 84-94.
[Shibuya 1990] Shibuya, M.; Chou, H.M.; Fountoulakis, M.; Hassam, S.; Kim, S.U.; Kobayashi, K.; Otsuka, H.; Rogalska, E.; Cassady, J.M.; Floss, H.G. Stereochemistry of the isoprenylation of tryptophan catalyzed by 4-(gamma,gamma-dimethylallyl)tryptophan synthase from Claviceps, the first pathway-specific enzyme in ergot alkaloid biosynthesis (1990), J. Am. Chem. Soc., 112, 297-304.
[Rilling 1985] Rilling, H.C. Dimethylallylpyrophosphate: L-tryptophan dimethylallyltransferase (1985), Methods Enzymol., 110, 335-340.
[Cress 1981] Cress, W.A.; Chayet, L.T.; Rilling, H.C. Crystallization and partial characterization of dimethylallyl pyrophosphate: L-tryptophan dimethylallyltransferase from Claviceps sp. SD58 (1981), J. Biol. Chem., 256, 10917-10923.
[Ding 2008] Ding, Y.; Williams, R.M.; Sherman, D.H. Molecular analysis of a 4-dimethylallyltryptophan synthase from Malbranchea aurantiaca (2008), J. Biol. Chem., 283, 16068-16076.
[Yu 2012] Yu, X.; Li, S.M. Prenyltransferases of the dimethylallyltryptophan synthase superfamily (2012), Methods Enzymol., 516, 259-278.
[Fan 2016] Fan, A.; Li, S.M. Saturation mutagenesis on Arg244 of the tryptophan C4-prenyltransferase FgaPT2 leads to enhanced catalytic ability and different preferences for tryptophan-containing cyclic dipeptides (2016), Appl. Microbiol. Biotechnol., 100, 5389-5399 .
[Fernandez-Bodega 2017] Fernandez-Bodega, A.; Alvarez-Alvarez, R.; Liras, P.; Martin, J.F. Silencing of a second dimethylallyltryptophan synthase of Penicillium roqueforti reveals a novel clavine alkaloid gene cluster (2017), Appl. Microbiol. Biotechnol., 101, 6111-6121 .
[Mori 2020] Mori, T. Enzymatic studies on aromatic prenyltransferases (2020), J. Nat. Med., 74, 501-512 .